FBLN5 (Homo sapiens): relations recorded in Comparative Toxicogenomics Database
This database curates links between chemicals and genes. Its gene-to-gene pairs are inferred by rule, often only because both genes are linked to the same chemical, so the cited papers may not show a direct effect.

FBLN5 has its expression controlled by NOG [PMID 27188386]; TGFB1 [PMID 30165855].
FBLN5 is affected by 17beta-estradiol [PMID 30165855]; 3-Nitrobenzanthrone [PMID 34036453]; Arsenic Trioxide [PMID 15761015]; Dasatinib [PMID 20579391]; N(alpha)-methyl-L-tryptophan [PMID 31054353]; Resveratrol [PMID 25888808]; Selenium [PMID 19244175]; aflatoxin B1 [PMID 27153756]; aldehyde [PMID 25014914]; benzo[e]pyrene [PMID 30157460]; bis(2-ethylhexyl) phthalate [PMID 31163220]; bisphenol A [PMID 29275510, 30248606, 30951980, 32145629, 32156529]; bortezomib [PMID 20977926]; butanal [PMID 26079696]; cadmium atom [PMID 29741670]; cadmium dichloride [PMID 26314618]; cisplatin [PMID 27392435]; crocidolite asbestos [PMID 29553831]; dioxygen [PMID 26516004]; dorsomorphin [PMID 27188386]; doxorubicin [PMID 29803840]; entinostat [PMID 27188386]; lead(0) [PMID 28903495]; methapyrilene [PMID 30157460]; pentanal [PMID 26079696].
FBLN5 is affected by phenylmercury acetate [PMID 26272509, 27188386]; progesterone [PMID 21795739]; propanal [PMID 26079696]; silicon dioxide [PMID 25895662]; sodium arsenite [PMID 28589171]; sunitinib [PMID 31533062]; triclosan [PMID 30510588]; valproic acid [PMID 23179753, 29154799]; zoledronic acid [PMID 24714768].